Protein processing in endoplasmic reticulum is altered in Manf mutants
Gene expression analysis of Drosophilaa Manf mutants reveals perturbations in membrane traffic and major metabolic changes. Mari Palgi, et al. BMC Genomics. 2012;13:134-134. PMC3364883, F2

Protein processing in endoplasmic reticulum is altered in Manf mutants. An online coloured KEGG pathway scheme showing altered gene expression in red (upregulation), blue (downregulation), or purple (altered gene expression, differences between the two mutants) boxes. The unaltered known Drosophila homologues to identified components from other organisms are presented in green-filled boxes. The complete list of altered genes is summarised in Table 7. Notice the upregulation of genes encoding BiP/GRP78 chaperone binding proteins and components in ER leading to terminally misfolded protein degradation pathway. Out of the three branches of ER stress, IRE1 pathway leading to cell death shows upregulation in both mutants as PERK pathway is upregulated in maternal and zygotic Manf mutants.

Automatic matches of the figure's words to Drosophila melanogaster gene names (unchecked): Manf, Pld, Set2, hap, TRAM, grp, Doa, Pdi, Rad23, pn, bf, tap, Svip, bip, Atf6, ver, ee, Lam, Spl, Sp1, spi, hrp, cui, Herp, Dt
Automatic matches of the figure's words to Homo sapiens gene names (unchecked): MANF, AA1, GRP, SVIP, ATF6, SP1, ATF4, SEL1L, BED
Automatic matches of the figure's words to Mus musculus gene names (unchecked): Manf, Sle1, pid, Aal, Grp, pn, tm, Svip, Atf6, Spl, Sp1, Atf4, Sel1l, Ri1
